Text mining of the figure suggests these Homo sapiens genes: ATG7, ATG12, ATG5, ATG10, UVRAG, AMBRA1, ATG14, LAMP2, ATG3, STX7, VAMP3, WIPI2, WIPI1, ULK1, ULK2

Caption: The schematic presentation of autophagy pathway and core autophagy-related proteins targeted by various miRNAs. The figure shows some significant miRNAs (dark green color) and their respective targets (light green and yellow color) for the regulation of autophagic mechanisms in Alzheimer’s and Parkinson’s disease. The figure shows that insufficient research has been conducted in neurodegenerative diseases for the regulation of autophagy via miRNAs and further molecular research is encouraged in all major neurodegenerative diseases including prion diseases.
Paper: Regulation of MicroRNAs-Mediated Autophagic Flux: A New Regulatory Avenue for Neurodegenerative Diseases With Focus on Prion Diseases. Syed Zahid Ali Shah, et al. Front Aging Neurosci. 2018;10:139. PMC5962651, FIGURE 2
Pathway figure: Schematic presentation of autophagy pathway and core autophagy-related proteins targeted by various miRNAs
